# Solifenacin Predicted Metabolism Pathway new (PW176177)

Organism: Homo sapiens
Category: Metabolic

## Description
Metabolites of Solifenacin are predicted with biotransformer.

## Proteins
Cytochrome P450 1A2 (CYP1A2, P05177)

## Compounds and other labels in the diagram
Liver; Solifenacin

## References
PMID 35536252